Text mining of the figure suggests these Homo sapiens genes: IRAK1, NFKB2, IRF6, TLR4, TRAF6, NFKB1, IRAK4, CD14, RELB, RP1, TNF, RELA, MYD88, LY96, NR2C2, TNFAIP3, REL, MAL

Caption: Panel 1A: This figure demonstrates a highly abstracted schematic of the components and interactions of the BNG model. The various states of the molecules are not represented, nor the individual binding sites, and the molecular interactions/reactions are generally depicted using the following legend:Solid Black Lines: denote molecule-to-molecule bindingCircular Nodes at Convergence of Solid Black Lines: denote complexescomposed of attached moleculesSolid Blue Arrows: denote activation processesSolid Red Arrows: denote inhibitory processesRed “X”s”: denote targets of inhibitionDashed Blue Arrows: denote transport or change in location of molecular speciesAlso, there are two points where pathways converge/diverge and signals can follow either path. These points can be seen as green “Or”s set in diamonds. These are seen at the divergence of the TLR-4-dimer binding to either MAL or TRAM, and at the convergence of these two pathways as TRAF6 is bound to either of the TRAM-TRIF-RP1 or MAL-MyD88-IRAK1-IRAK4 complexes. The negative feedback components are A20, acting on TAK1 and Iκκ, and IκB, which is constitutively bound to NF-κB.Panel 1B: This figure demonstrates what the actual RuleBuilder rules look like for a specific section of the above pathway. The region represented is a portion of the TRAM-TRIF-RP1-TRAF6 arm of the signaling pathway, specifically the binding of the TRAM-TRIF-RP1-TRAF6 complex to the TLR-4-dimer and the activation by this complex of TAK1. Molecular species are represented at smoothed rectangles; binding sites are represented as small circles within the molecule. Open binding sites are shown as open circles; darkened circles represent occupied binding sites. The first row demonstrates the rules for binding of theTRIF-RP1-TRAF6 complex to the TLR-4-dimer. The second row shows the activation of TAK1 by the TRAM-TRIF-RP1-TRAF6 complex, this function denoted by the change of the activation site on TAK1 from “Activation∼No” to “Activation∼Yes.”
Paper: Detailed qualitative dynamic knowledge representation using a BioNetGen model of TLR-4 signaling and preconditioning. Gary C. An, et al. Math Biosci. ;217(1):53-63. PMC2652645, F1a
Pathway figure: Detailed qualitative dynamic knowledge representation using a BioNetGen model of TLR-4 signaling and preconditioning
